Pathway figure: BDNF signaling is a balance between proBDNF/p75NTR and BDNF in glial cells or inhibit phosphorylation of FL-TrkB thereby preventing stimulation of survival, growth, and neuroplasticity
Paper: Role of BDNF/TrkB pathway in the visual system: Therapeutic implications for glaucoma. BA Mysona, et al. Expert Rev Ophthalmol. 2017;12(1):69-81. PMC5524151, Figure 1
Candidate Homo sapiens genes, from OCR of the figure and alias matching: PLG, BDNF, FLT1
